An epistatic pathway and genetic model for replication slowing in fission yeast
Mus81, Rhp51(Rad51), and Rqh1 Form an Epistatic Pathway Required for the S-Phase DNA Damage Checkpoint. Nicholas Willis, et al. Mol Biol Cell. 2009 Feb 1;20(3):819-833. PMC2633398, Figure 9

An epistatic pathway and genetic model for replication slowing in fission yeast. (A) Three epistasis groups have been identified with respect to S-phase DNA damage checkpoint catalyzed slowing of replication. See text for details. (B) A model for checkpoint regulation of replication forks in response to DNA damage. See text for details.

Automatic matches of the figure's words to Homo sapiens gene names (unchecked): DMC1, CDS1, MUS81, SFR1, SWI5, RAD51
